Pathway figure: Signaling pathways that regulate autophagy and autophagy-related proteins that are affected by astaxanthin (AST)
Paper: Astaxanthin Modulation of Signaling Pathways That Regulate Autophagy. Suhn Hyung Kim, et al. Mar Drugs. 2019 Oct;17(10):546. PMC6836186, Figure 1

Caption: The signaling pathways that regulate autophagy and autophagy-related proteins that are affected by astaxanthin (AST). Low nutrients levels (glucose or amino acid withdrawal, oxygen deprivation) and cellular energy starvation activate AMPK, which inactivates mTORC1 via stimulation of TSC2. When mTORC1 is inactivated, dephosphorylated ULK1/2 and mAtg13 form a stable ULK complex (ULK1/2-mAtg13-FIP200 complex). The ULK complex is the regulator of the autophagy pathway that initiates organization of the phagophore membranes. Upon induction of autophagy, mAtg9, a major transport protein, transports membrane lipids from donor organelles to the phagophore. Two ubiquitin-like protein conjugation systems, mAtg12 along with its conjugate mAtg5 and LC3 play roles in elongation and expansion of the phagophore to induce autophagosome formation and closure. In the Class III PI3K complex, hVsp34 works in concert with its regulatory adaptor proteins p150 and Beclin 1 to regulate vesicular trafficking and vacuolar protein sorting. p150 is required for association of hVsp34 with the phagophore membrane. Binding of Beclin 1 to Atg14L directs the class III PI3K complex to the phagophore, where it initiates both recruitment of the Atg machinery and phagophore nucleation. Under nutrient-rich conditions, mTOR signaling is activated. Activated mTORC1 induces phosphorylation of mAtg13 and dissociation of the ULK complex leading to inhibition of autophagy. PIK3/Akt activates the mTOR pathway leading to inhibition of autophagy. JNK inhibits the mTOR pathway and increases expression of Beclin 1, mAtg5, and LC3, resulting in induction of autophagy. p38 increases expression of Beclin 1 and induces autophagy. In contrast, p38 phosphorylates ULK1 and blocks ULK1 activation of its downstream effector mAtg13. Also, p38 inhibits starvation-induced autophagy by phosphorylating mAtg5 and blocking autophagosome fusion with lysosomes. p38 alters trafficking of mAtg9 and autophagosome formation. In the context of autophagy, AST stimulates or inhibits autophagy by increasing or decreasing LC3 and Beclin 1 depending on the experimental model used. In relation to Akt signaling, AST inhibits the activation of Akt, leading to induction of autophagy via the Akt/mTOR pathway and increases expression of Beclin 1 and LC3. AST blocks JNK and reduces the levels of the autophagy-related proteins Beclin 1 and LC3. AST inhibits p38 and JNK and, consequently, it reduces autophagy by modulating MAPK-mediated release of Beclin 1. Dotted lines represent autophagy activation by astaxanthin (by inhibiting Akt activation) or p38 (by increasing Beclin 1 level).
